Rho (MGI:MGI:97914)
Organism: Mus musculus
Type: Gene Ontology causal activity model

Annotated activities:
- Rho acts causally upstream of or within phototransduction (occurs in retinal rod cell) [mutant phenotype: PMID 16723493]
- Rho acts causally upstream of or within sensory perception of light stimulus [mutant phenotype: PMID 16723493]
- Rho acts causally upstream of or within detection of temperature stimulus involved in thermoception (part of thermotaxis; occurs in flagellated sperm cell) [genetic interaction: PMID 31924821]
- Rho acts causally upstream of or within protein phosphorylation (occurs in retina) [direct assay: PMID 10097103]
- Rho acts causally upstream of or within retina development in camera-type eye (results in development of retina) [mutant phenotype: PMID 21052544]
- Rho acts causally upstream of or within detection of light stimulus [mutant phenotype: PMID 11747369]
- Rho acts causally upstream of or within photoreceptor cell maintenance (occurs in retina) [mutant phenotype: PMID 22183357]
- Rho acts causally upstream of or within cellular response to light stimulus (occurs in retina) [mutant phenotype: PMID 21052544]
- Rho acts causally upstream of or within thermotaxis (occurs in flagellated sperm cell) [genetic interaction: PMID 31924821]
- Rho acts causally upstream of or within visual perception [mutant phenotype: PMID 22937111]
- Rho acts causally upstream of or within response to light stimulus (occurs in retinal rod cell) [mutant phenotype: PMID 16723493]
- Rho has protein binding; input Dnm1; occurs in retina [physical interaction: PMID 23746204]
- Rho has protein binding; input Ift20 [physical interaction: PMID 21307337]
- Rho has protein binding; input Gnat1 [physical interaction: PMID 17881533]
- Rho has spectrin binding [sequence orthology: PMID 23704327]
Other statements:
- Rho (located in Golgi apparatus) [sequence orthology: PMID 11773008]
- Rho (located in cell-cell junction) [direct assay: PMID 23793062]
- Rho (located in photoreceptor inner segment) [sequence orthology: PMID 11773008]
- Rho (located in photoreceptor outer segment (part of photoreceptor cell)) [direct assay: PMID 20592197]
- Rho (located in photoreceptor outer segment (part of retina)) [direct assay: PMID 23351594]
- Rho (located in photoreceptor outer segment (part of retinal rod cell)) [direct assay: PMID 19332056]
- Rho (located in photoreceptor outer segment (part of retinal rod cell; part of retina)) [direct assay: PMID 23178122]
- Rho (located in photoreceptor outer segment) [direct assay: PMID 25224828]
- Rho (located in sperm head plasma membrane) [direct assay: PMID 31924821]
- Rho (located in sperm midpiece) [direct assay: PMID 31924821]
- photoreceptor outer segment (part of retina) [direct assay: PMID 21444805]